Pathway: tetrahydrofolate interconversion
Organism: Nostoc sp. (strain PCC 7120 / SAG 25.82 / UTEX 2576)

Class: One-carbon metabolism

Member: Bifunctional protein FolD, gene folD (alr0212), UniProt Q8Z086, EC 1.5.1.5, 3.5.4.9
  (6R)-5,10-methylene-5,6,7,8-tetrahydrofolate + NADP(+) = (6R)-5,10-methenyltetrahydrofolate + NADPH [RHEA:22812]
  (6R)-5,10-methenyltetrahydrofolate + H2O = (6R)-10-formyltetrahydrofolate + H(+) [RHEA:23700]
  Evidence for the pathway: by sequence model
Member: Serine hydroxymethyltransferase, gene glyA (alr4806), UniProt Q8YMW8, EC 2.1.2.1
  (6R)-5,10-methylene-5,6,7,8-tetrahydrofolate + glycine + H2O = (6S)-5,6,7,8-tetrahydrofolate + L-serine [RHEA:15481]
  Cofactors: pyridoxal 5'-phosphate
  Location: Cytoplasm
  Evidence for the pathway: by sequence model
